3-OH-Anthocyanidins (cpd36400) in ModelSEED biochemistry

formula C15HO2R9, charge 0; SMILES *c1c(*)c(*)c(-c2[o+]c3c(*)c(*)c(*)c(*)c3cc2[O-])c(*)c1*

Synonyms: a 4-H-anthocyanidin with a 3-hydroxy group

MetaCyc 3-OH-Anthocyanidins; ChEBI 138177

Formed in:
- 2 NADP + 2S-3S-Flavan-3-ols <=> 2 NADPH + 2 H+ + 3-OH-Anthocyanidins (rxn40568, EC 1.3.1.112)
- 2 NADP + 2S-3R-Flavan-3-ols <=> 2 NADPH + 2 H+ + 3-OH-Anthocyanidins (rxn41520)
- O2 + 2-Oxoglutarate + CPD-11512 <=> 2 H2O + CO2 + Succinate + 3-OH-Anthocyanidins (rxn41925, EC 1.14.20.4)
- CPD-10414 + 2 NAD-P-OR-NOP <=> 2 H+ + 2 NADH-P-OR-NOP + 3-OH-Anthocyanidins (rxn43292)
- CPD-19723 <=> H2O + 3-OH-Anthocyanidins (rxn45950)
- a (4S)-2,3-dehydroflavan-3,4-diol <=> H2O + 3-OH-Anthocyanidins (rxn53701)
Consumed in:
- UDP-glucose + 3-OH-Anthocyanidins <=> UDP + Anthocyanidin-3-O-beta-D-glucosides (rxn46598)